Epb42 (MGI:MGI:95402)
Organism: Mus musculus
Type: Gene Ontology causal activity model

Annotated activities:
- Epb42 acts causally upstream of or within monoatomic ion homeostasis [mutant phenotype: PMID 10359562]
- Epb42 acts causally upstream of or within hemoglobin metabolic process [mutant phenotype: PMID 10359562]
- Epb42 acts causally upstream of or within multicellular organismal-level iron ion homeostasis [mutant phenotype: PMID 10359562]
- Epb42 acts causally upstream of or within cell morphogenesis [mutant phenotype: PMID 10359562]
- Epb42 acts causally upstream of or within spleen development (results in development of spleen) [mutant phenotype: PMID 10359562]
Other statements:
- Epb42 (located in cortical cytoskeleton (part of erythrocyte)) [direct assay: PMID 18723693]
- Epb42 (located in membrane (part of erythrocyte)) [direct assay: PMID 18723693]